a thiocarboxylated [sulfur-carrier protein with a C-terminal Gly-Gly] (cpd48967) in ModelSEED biochemistry

formula C4H7N2O2RS, charge 0; SMILES *[NH2+]CC(=O)NCC(=O)[S-]

MetaCyc Thiocarboxylated-Sulfur-Carriers-Gly-Gly

Formed in:
- Donor-H2 + Sulfurated-Sulfur-Acceptors + a carboxy-adenylated [sulfur-carrier protein with a C-terminal Gly-Gly] <=> AMP + H+ + Acceptor + Unsulfurated-Sulfur-Acceptors + a thiocarboxylated [sulfur-carrier protein with a C-terminal Gly-Gly] (rxn57389)
Consumed in:
- H2O + 3-amino-2,4-dihydroxybenzoyl-CoA + a thiocarboxylated [sulfur-carrier protein with a C-terminal Gly-Gly] <=> CoA + H+ + 3-amino-2,4-dihydroxybenzoylsulfanide + a sulfur-carrier protein with a C-terminal Gly-Gly (rxn57669)